EC 2.4.1.255, protein O-GlcNAc transferase (SABIO-RK enzyme)
Other names: UDP-N-acetyl-D-glucosamine:protein-O-beta-N-acetyl-D-glucosaminyl transferase; O-GlcNAc transferase; OGTase; O-linked N-acetylglucosaminyltransferase; uridine diphospho-N-acetylglucosamine:polypeptide beta-N-acetylglucosaminyltransferase; protein O-linked beta-N-acetylglucosamine transferase
Class: Transferases > Glycosyltransferases > Hexosyltransferases

Reactions measured:
- UDP-N-acetyl-D-glucosamine + Peptide-L-serine <-> UDP + Peptide-3-O-(N-acetyl-D-glucosaminyl)-L-serine
- UDP-N-acetyl-D-glucosamine + Protein <-> UDP + 4-N-(N-Acetyl-D-glucosaminyl)-protein
- UDP-N-acetyl-D-glucosamine + Protein <-> UDP + 3-O-(N-Acetyl-beta-D-glucosaminyl)-protein